Relations of Homo sapiens LINC00941 in Comparative Toxicogenomics Database, through Pathway Commons

LINC00941 is affected by N-Nitrosopyrrolidine [PMID 32234424]; aflatoxin B1 [PMID 32234424]; benzo[a]pyrene [PMID 32234424]; cisplatin [PMID 27392435]; fipronil [PMID 28991164]; formaldehyde [PMID 28937961]; fulvestrant [PMID 31601247]; methylisothiazolinone [PMID 31629900]; tris(2-butoxyethyl) phosphate [PMID 29024780].